steroidogenic factor 1
KEGG ortholog K08560
Symbol: NR5A1, SF1

Pathways
map04900 (map04900)
Cortisol synthesis and secretion (map04927)
Cushing syndrome (map04934)

Diseases
46,XX testicular disorder of sex development (H00598)
46,XY gonadal dysgenesis (H00607)
Premature ovarian failure (H00627)
Spermatogenic failure (H01282)
Adrenal insufficiency, NR5A1 related (H02316)

Functional classification
KEGG Orthology (KO) > Brite Hierarchies > Protein families: genetic information processing > Transcription factors
KEGG Orthology (KO) > Brite Hierarchies > Protein families: signaling and cellular processes > Nuclear receptors
Transcription factors > Eukaryotic type > Zinc finger > Cys4 Fushi tarazu-F1-like
Nuclear receptors > 5. Fushi tarazu-F1 like > 5A. Fushi tarazu-F1 like receptor

Genes in model organisms
Homo sapiens (human): NR5A1
Mus musculus (house mouse): Nr5a1
Rattus norvegicus (rat): Nr5a1

References
Oba K et al. Structural characterization of human Ad4bp (SF-1) gene. Biochem Biophys Res Commun 226:261-7 (1996) PMID:8806624
